Reaction: Phosphate + S6K1 <-> H2O + S6K1p (SABIO-RK)

Homo sapiens: non-specific serine/threonine protein kinase (EC 2.7.11.1), RPS6KB1 (P23443), MTOR (P42345), RPTOR (Q8N122). Source: Quantification of the effect of amino acids on an integrated mTOR and insulin signaling pathway (PMID 19756306).
  Phosphate + S6K1 => S6K1p; inhibited by PP2A; rate const. 3.2e+04 M^-1 s^-1, concentration(S6K1) 5e-08 M, Hill coefficient(unknown compound) 1.2, Hill coefficient(PP2A) 4, S_half(PP2A) 2e-09 M, S_half(unknown compound) 6e-09 M
Homo sapiens: phosphoprotein phosphatase (EC 3.1.3.16), RPS6KB1 (P23443). Source: Quantification of the effect of amino acids on an integrated mTOR and insulin signaling pathway (PMID 19756306).
  S6K1p + H2O => Phosphate + S6K1